A KEGG ortholog group

[Pathways]
- Platinum drug resistance (map01524)
- Protein processing in endoplasmic reticulum (map04141)
- Apoptosis (map04210)
- Apoptosis - multiple species (map04215)
- Pathways of neurodegeneration - multiple diseases (map05022)
- Pathogenic Escherichia coli infection (map05130)
- Salmonella infection (map05132)
- Hepatitis C (map05160)
- Measles (map05162)
- Human cytomegalovirus infection (map05163)
- Influenza A (map05164)
- Human papillomavirus infection (map05165)
- Kaposi sarcoma-associated herpesvirus infection (map05167)
- Herpes simplex virus 1 infection (map05168)
- Epstein-Barr virus infection (map05169)
- Human immunodeficiency virus 1 infection (map05170)
- Pathways in cancer (map05200)
- Transcriptional misregulation in cancer (map05202)
- Viral carcinogenesis (map05203)
- MicroRNAs in cancer (map05206)
- Colorectal cancer (map05210)
- Pancreatic cancer (map05212)
- Endometrial cancer (map05213)
- Glioma (map05214)
- Thyroid cancer (map05216)
- Basal cell carcinoma (map05217)
- Melanoma (map05218)
- Chronic myeloid leukemia (map05220)
- Small cell lung cancer (map05222)
- Non-small cell lung cancer (map05223)
- Breast cancer (map05224)
- Hepatocellular carcinoma (map05225)
- Gastric cancer (map05226)

[Functional classification]
- KEGG Orthology (KO) > Brite Hierarchies > Protein families: genetic information processing > Mitochondrial biogenesis
- KEGG Orthology (KO) > Brite Hierarchies > Protein families: signaling and cellular processes > Transporters
- Mitochondrial biogenesis > Mitochondrial quality control factors > Mitochondrial dynamics > Fission and Fusion factors
- Transporters > Other transporters > Pores ion channels

This ortholog is Bcl-2 homologous antagonist/killer.
KEGG ortholog K14021
Symbol: BAK, BAK1

[Genes in model organisms]
- Homo sapiens (human): BAK1
- Mus musculus (house mouse): Bak1
- Rattus norvegicus (rat): Bak1

[Cross-references]
- TC: 1.A.21.1.3

[References]
- Ruiz-Vela A et al. Proapoptotic BAX and BAK control multiple initiator caspases. EMBO Rep 6:379-85 (2005) doi:10.1038/sj.embor.7400375
- Chittenden T et al. Induction of apoptosis by the Bcl-2 homologue Bak. Nature 374:733-6 (1995) PMID:7715730
